Organism: Homo sapiens

Steps in order:

1. C5b binds C6
Inputs: C5b + C6
Outputs: C5b:C6
Compartment: extracellular region
The C5b fragment binds C6.
Where:
  C5b = complex of C5(752-1676), C5(19-673)
  C5b:C6 = complex of C5b, C6
References, PMID: 3052276
Follows, from another pathway: Activation of C5
Next: step 2

2. C7 binds C5b:C6
Inputs: C7 + C5b:C6
Outputs: C5b:C6:C7
Compartment: extracellular region
Inhibitors (-): CLU:C5b:C6:C7, C8, C9
The C5b:C6 complex binds C7. Normally the C5b:C6 complex remains bound to the C3/C5 convertase until it binds a single C7 molecule.
Where:
  C5b:C6:C7 = complex of C5b, C6, C7
  CLU:C5b:C6:C7, C8, C9 = complex of CLU, C5b:C6:C7, C8, C9
  CLU = complex of CLU(228-449), CLU(23-227)
  C5b:C6:C7, C8, C9 = any of C5b:C6:C7, C8, C9(22-559)
  C8 = complex of C8G, C8A, C8B
References, PMID: 3052276
Next: step 3
Leads on, in another pathway, to: Vitronectin (VTN) binds to C5b:C6:C7

3. C5b:C6:C7 translocates to the plasma membrane
Inputs: C5b:C6:C7 [extracellular region]
Outputs: C5b:C6:C7 [plasma membrane]
Inhibitors (-): CLU:C5b:C6:C7, C8, C9 [extracellular region]
C7 recruitment of C7 results in a weak association of C5b:C6:C7 with the target cell membrane, through a poorly characterized molecular mechanism (Muller -Eberhard et al. 1986).
C5b and C6 remains loosely bound to C3b until C5b binds to C7 and induces it to undergo a hydrophilic-amphiphilic transition. Hydrophobic binding regions for phospholipid are thereby exposed, and the trimolecular complex is endowed with a metastable membrane binding site. Membranebound
C5b-7 inflicts no harm on a cell but marks it for further assault.
References, PMID: 3518749, 3052276
Next: step 4

4. C8 binds C5b:C6:C7
Inputs: C8 [extracellular region] + C5b:C6:C7 [plasma membrane]
Outputs: C5b:C6:C7:C8 [plasma membrane]
Inhibitors (-): CLU:C5b:C6:C7, C8, C9 [extracellular region]
Recruitment of the C8 trimeric complex is mediated by the C8 beta chain (Monahan & Sodetz 1981). Binding enables C8 to undergo necessary conformational rearrangements that allow the C8 alpha chain to penetrate into the hydrophobic core of the lipid bilayer (Stecket et al. 1983, Weiland et al. 2014), firmly anchoring the C5b:C6:C7:C8 complex to the target cell membrane. A functional membrane pore can be formed by the C5b:C6:C7:C8 complex (Boyle et al. 1976, Tegla et al. 2011). These pores are small and unstable but can cause cell lysis if present in sufficient number (Martin et al. 1987). They also increase cytosolic free Ca2+ concentration and thereby stimulate signalling pathways (Koski et al. 1983, Niculescu & Rus 2001).
Where:
  C5b:C6:C7:C8 = complex of C5b, C8, C6, C7
References, PMID: 7204401, 21850539, 11594456, 3597774, 6833260, 24239861, 3052276, 185297, 6602341
Next: step 5
Leads on, in another pathway, to: CD59 inhibits MAC formation

5. C9 binds C5b:C6:C7:C8
Inputs: C5b:C6:C7:C8 [plasma membrane] + 12 C9(22-559) [extracellular region]
Outputs: Membrane Attack Complex [plasma membrane]
Inhibitors (-): CLU:C5b:C6:C7, C8, C9 [extracellular region]
The membrane attack complex (MAC) is the cytolytic end product of the complement cascade, composed of one C5:C6:C7:C8 complex and 12 to 15 C9 molecules (Podack et al. 1982, Biesecker et al. 1993). 12 C9 molecules are represented in this reaction. C9 peptides polymerize to form a ring-shaped transmembrane channel, which causes osmotic lysis of the target cell (Kondos et al. 2010). While formation of a pore is typically associated with necrotic cell death, there is evidence of membrane permeabilization from MACs containing one C9 molecule per C5b–8 complex (Sims et al. 1983).
Where:
  Membrane Attack Complex = complex of C5b, C8, C6, C7, 12 C9(22-559)
References, PMID: 8232323, 6177822

Members (8): C5, C6, C7, C8A, C8B, C8G, C9, CLU

Name of the pathway: Terminal pathway of complement
Reactome R-HSA-166665

Parent pathway: Complement cascade

After cleavage of C5, C5b undergoes conformational changes and exposes a binding site for C6. C5b6 binds C7 resulting in the exposure of membrane binding sites and incorporation into target membranes. The membrane-bound C5b-7 complex can then bind C8. C5b-8 acts as a polymerizing agent for C9. The first C9 bound to C5b-8 undergoes major structural changes enabling formation of an elongated molecule and allows binding of additional C9 molecules and insertion of C9 cylinders into the target membrane. The number of C9 molecules varies from 1-12 in the membrane, although polymers containing up to fifteen C9 molecules are also possible.